# C1y-C2y:*-*:C1b+C8y+N1y-C1b+C8y+N2y; N1y-N2y:*-*:C1a+C1x+C1y-C1a+C1x+C2y
KEGG reaction class RC01200 (atom-type changes at the reaction centre, the different atoms and the matched atoms)

Substrate-product pairs:
* (S)-Reticuline / 1,2-Dehydroreticuline
* (R)-Reticuline / 1,2-Dehydroreticuline

Reactions:
* (S)-Reticuline + [Reduced NADPH---hemoprotein reductase] + Oxygen <=> 1,2-Dehydroreticuline + [Oxidized NADPH---hemoprotein reductase] + 2 H2O (R03833)
* (R)-Reticuline + NADP+ <=> 1,2-Dehydroreticuline + NADPH (R04695)

Pathways:
* Isoquinoline alkaloid biosynthesis (rn00950)
* Metabolic pathways (rn01100)
* Biosynthesis of secondary metabolites (rn01110)

Orthologs:
* 1,2-dehydroreticuline synthase/reductase [EC:1.14.19.54 1.5.1.27] (K22093)
